Organism: Bacillus subtilis 168
Source: SubtiWiki

Genes in order:
1. yczN (BSU_03789): unknown
2. yczM (BSU_03788): unknown

Operon: yczN to yczM operon
